Cdh24 (MGI:MGI:1928330)
Organism: Mus musculus
Type: Gene Ontology causal activity model

Annotated activities:
- Cdh24 has calcium ion binding [GO_REF:0000008]
- Cdh24 acts causally upstream of or within cell-cell adhesion [GO_REF:0000008]
Other statements:
- Cdh24 (located in cell-cell junction) [GO_REF:0000008]